CMP-N-acetylneuraminate biosynthesis I (eukaryotes)
Source: HumanCyc, through Pathway Commons. Organism: Homo sapiens.
Pathway Commons derived these pairs by rule from the database's reactions. Any PMIDs belong to those reactions, and may not test the pair.

Binary relations derived from the pathway's reactions:
Each of calcium(2+), N-acetylneuraminate, vanadate(3-) affects NANP [PMID 16237198].
GNE catalyses a step that precedes the step catalysed by NANS [PMID 7252518, 10330343, 10334995, 10431835, 10749855, 11308027 and 6 more].
NANP catalyses a step that precedes the step catalysed by CMAS [PMID 16237198].
NANS catalyses a step that precedes the step catalysed by NANP [PMID 10749855, 16237198].
ManNAc is consumed under control of GNE.
N-acetylneuraminic acid 9-phosphate is consumed under control of NANP [PMID 16237198].
Each of aldehydo-N-acetyl-D-mannosamine 6-phosphate, phosphonatoenolpyruvate is consumed under control of NANS [PMID 10749855].
CTP(4-) is consumed under control of CMAS [PMID 9689047, 11602804].
UDP-N-acetyl-alpha-D-glucosamine(2-) is consumed under control of GNE [PMID 7252518, 10330343, 10334995, 10431835, 11528398, 11916006 and 4 more].
N-acetyl-beta-neuraminate is consumed under control of CMAS.
ManNAc is used to produce aldehydo-N-acetyl-D-mannosamine 6-phosphate.
N-acetylneuraminic acid 9-phosphate is used to produce N-acetyl-beta-neuraminate.
Each of aldehydo-N-acetyl-D-mannosamine 6-phosphate, phosphonatoenolpyruvate is used to produce N-acetylneuraminic acid 9-phosphate [PMID 10749855].
CTP(4-) is used to produce CMP-N-acetyl-beta-neuraminate(2-) [PMID 9689047, 11602804].
UDP-N-acetyl-alpha-D-glucosamine(2-) is used to produce N-acetyl-alpha-D-mannosamine; UDP(3-) [PMID 1329093, 1702225, 1827260, 3740419, 4337336, 5063602 and 87 more].
N-acetyl-beta-neuraminate is used to produce CMP-N-acetyl-beta-neuraminate(2-).
CMAS controls production of CMP-N-acetyl-beta-neuraminate(2-) [PMID 9689047, 11602804].
GNE controls production of UDP(3-), aldehydo-N-acetyl-D-mannosamine 6-phosphate [PMID 7252518, 10330343, 10334995, 10431835, 11528398, 11916006 and 4 more]; N-acetyl-alpha-D-mannosamine.
NANP controls production of N-acetyl-beta-neuraminate [PMID 16237198].
NANS controls production of N-acetylneuraminic acid 9-phosphate [PMID 10749855].
aldehydo-N-acetyl-D-mannosamine 6-phosphate reacts with phosphonatoenolpyruvate [PMID 10749855].
CTP(4-) reacts with N-acetyl-beta-neuraminate.

Genes (4): CMAS, GNE, NANP, NANS
Small molecules (13): CMP-N-acetyl-beta-neuraminate(2-); CTP(4-); ManNAc; N-acetyl-alpha-D-mannosamine; N-acetyl-beta-neuraminate; N-acetylneuraminate; N-acetylneuraminic acid 9-phosphate; UDP(3-); UDP-N-acetyl-alpha-D-glucosamine(2-); aldehydo-N-acetyl-D-mannosamine 6-phosphate; calcium(2+); phosphonatoenolpyruvate; vanadate(3-)